The Clp complex is a master regulator of apicoplast biology

Organism: Plasmodium falciparum 3D7
Source: Malaria Parasite Metabolic Pathways (MPMP)

Category: Physiology > Apicoplast functions

Proteins in the map:
- ClpC (EC 3.4.21.92): PF3D7_1406600 (ATP-dependent Clp protease regulatory subunit Clpc, putative)
- ClpP (EC 3.4.21.92): PF3D7_0307400 (ATP-dependent Clp protease proteolytic subunit)
- ClpR (EC 3.4.21.92): PF3D7_1436800 (ATP-dependent Clp protease proteolytic subunit)
- ClpS (EC 3.4.21.92): PF3D7_1320100 (ATP-dependent Clp protease adaptor protein ClpS, putative)
